# The DUF2177 (DUF2177) Family (TC 9.B.309)

Transporter Classification Database family. Class 9: Incompletely Characterized Transport Systems; subclass 9.B: Putative transport proteins.

The DUF2177 (DUF2177) Family

This family consists of proteins with sizes of 110 - 150 aas, usually with 4 TMSs. They belong to the DUF2177 family.